HRT3 (SGD:S000004087)
Organism: Saccharomyces cerevisiae S288C
Type: Gene Ontology causal activity model

Annotated activities:
- HRT3 acts in cellular response to methylmercury [PMID 17141224]
- HRT3 acts in SCF-dependent proteasomal ubiquitin-dependent protein catabolic process [PMID 9635407]
- HRT3 has protein-macromolecule adaptor activity [PMID 9635407]
Other statements:
- HRT3 (contributes to ubiquitin-protein transferase activity) [PMID 9635407]
- HRT3 (part of SCF ubiquitin ligase complex) [PMID 17141224]